A pathway curated in 4 organisms.

Members:
- Glutathione hydrolase 1 proenzyme (EC 3.4.19.13, 2.3.2.2, 3.4.19.14), 4 proteins: an N-terminal (5-L-glutamyl)-[peptide] + an alpha-amino acid = 5-L-glutamyl amino acid + an N-terminal L-alpha-aminoacyl-[peptide]; glutathione + H2O = L-cysteinylglycine + L-glutamate; an S-substituted glutathione + H2O = an S-substituted L-cysteinylglycine + L-glutamate; leukotriene C4 + H2O = leukotriene D4 + L-glutamate; (13R)-S-glutathionyl-(14S)-hydroxy-(4Z,7Z,9E,11E,16Z,19Z)-docosahexaenoate + H2O = (13R)-S-cysteinylglycyl-(14S)-hydroxy-(4Z,7Z,9E,11E,16Z,19Z)-docosahexaenoate + L-glutamate
- Glutathione hydrolase 5 proenzyme (EC 3.4.19.13, 2.3.2.2, 3.4.19.14), 3 proteins: glutathione + H2O = L-cysteinylglycine + L-glutamate; an S-substituted glutathione + H2O = an S-substituted L-cysteinylglycine + L-glutamate; leukotriene C4 + H2O = leukotriene D4 + L-glutamate; S-[(2E,6E,10E)-geranylgeranyl]-L-glutathione + H2O = S-[(2E,6E,10E)-geranylgeranyl]-L-cysteinylglycine + L-glutamate; an N-terminal (5-L-glutamyl)-[peptide] + an alpha-amino acid = 5-L-glutamyl amino acid + an N-terminal L-alpha-aminoacyl-[peptide]

Pathway: leukotriene D4 biosynthesis (lipid metabolism).
